Caption: Synthesis Pathway of Compounds 3–9
Paper: Newly Synthesized Pyrazolinone Chalcones as Anticancer Agents via Inhibiting the PI3K/Akt/ERK1/2 Signaling Pathway. Ahmed A. Noser, et al. ACS Omega. 2022 Jul 26;7(29):25265-25277. PMC9330109, S2
Pathway figure: Synthesis Pathway of Compounds 3–9
